Wortmannin
Canis lupus familiaris, Comparative Toxicogenomics Database, MeSH D000077191

Effects on cell and tissue processes:
- Wortmannin inhibits the reaction [Norepinephrine results in increased activation of protein kinase B activity], in Mesenteric Veins, Muscle, Smooth, Vascular (PMID 15958164)
- Wortmannin inhibits the reaction [[Norepinephrine results in increased regulation of vascular associated smooth muscle cell membrane depolarization] which results in increased positive regulation of membrane depolarization], in Mesenteric Veins, Muscle, Smooth, Vascular (PMID 15958164)
- [Wortmannin results in decreased regulation of vascular associated smooth muscle cell membrane depolarization] which results in decreased positive regulation of membrane depolarization, in Mesenteric Veins, Muscle, Smooth, Vascular (PMID 15958164)
- Wortmannin inhibits the reaction [Norepinephrine results in increased regulation of vascular associated smooth muscle cell membrane depolarization], in Mesenteric Veins, Muscle, Smooth, Vascular (PMID 15958164)
- Wortmannin results in decreased regulation of vascular associated smooth muscle cell membrane depolarization, in Mesenteric Veins, Muscle, Smooth, Vascular (PMID 15958164)
